Reactions and enzymes of one metabolic pathway
- all-trans-octaprenyl-diphosphate synthase (EC 2.5.1.90) [Escherichia coli K-12 ispB]: (2E,6E)-farnesyl diphosphate + 5 isopentenyl diphosphate = 5 diphosphate + all-trans-octaprenyl diphosphate
   note: 5-step reaction   see R02061+R07475+R05613+R05612+R05611; natural substrates
   ids: KEGG R09248; MetaCyc RXN-8992; SABIO-RK 15823; BRENDA BR49324
Gene names in square brackets are Swiss-Prot proteins with that EC number.

Pathway: octaprenyl diphosphate biosynthesis (MetaCyc pathway; reactions matched in BKMS-react)